Organism: Homo sapiens

Receptors in cell-cell communication lists:
ADGRE5 (Adhesion G protein-coupled receptor E5): listed by ICELLNET v2; Cell adhesion: Adhesion GPCR; PMID 15576472
L1CAM (Neural cell adhesion molecule L1): listed by Baccin 2019 (via LIANA)

Ligand: ITGA5+ITGB1